Caption: Schematic pathway for the biosynthesis of terpenoid indole alkaloid, phenylpropanoid, and phenolic acid. The increased metabolites in C. roseus leaves infected by phytoplasma are in boldface.
Paper: Metabolic Discrimination of Catharanthus roseus Leaves Infected by Phytoplasma Using 1H-NMR Spectroscopy and Multivariate Data Analysis. Young Hae Choi, et al. Plant Physiol. 2004 Aug;135(4):2398-2410. PMC520807, F11
Pathway figure: Schematic pathway for the biosynthesis of terpenoid indole alkaloid, phenylpropanoid, and phenolic acid
